Organism: Human parainfluenza virus 4a (strain Toshiba)
EC: 3.2.1.18
Specific function: Attaches the virus to sialic acid-containing cell receptors and thereby initiating infection. Binding of HN protein to the receptor induces a conformational change that allows the F protein to trigger virion/cell membranes fusion (By similarity).Neuraminidase activity ensures the efficient spread of the virus by dissociating the mature virions from the neuraminic acid containing glycoproteins.
Domains: HN (PF00423)

## Gene Ontology
Biological process: viral entry into host cell; virion attachment to host cell
Cellular component: host cell plasma membrane; virion membrane; viral envelope; integral to membrane
Molecular function: host cell surface receptor binding; exo-alpha-(2->8)-sialidase activity; exo-alpha-(2->6)-sialidase activity; exo-alpha-(2->3)-sialidase activity

## References
PMID 2155512

Protein: Hemagglutinin-neuraminidase (gene HN, UniProt P21526, HMDBP14346)